Category: til toll
Organism: Homo sapiens
Source: HPMR, functional category of intercellular communication
Parent category: receptor

Members (5):
- MLNR, TLR10, TLR2, TLR4, TLR6